Organism: Homo sapiens

Regulation collected from pathway and interaction resources:
- PRKCA (Protein kinase C alpha type) inhibits [this gene product] [HPRD, PhosphoPoint, PhosphoSite, SIGNOR, iPTMnet; PMID 7595479, 21864610]
- PRKCB (Protein kinase C beta type) inhibits [this gene product] [SIGNOR; PMID 21864610]
- Phosphorylation at Thr19 by PRKCA [KEA, SIGNOR; PMID 7595479, 21864610]; PRKCB [SIGNOR; PMID 21864610]
- Phosphorylation at Thr92 by PRKCA [HPRD]
- Phosphorylation at Ser239 by PRKCA [KEA, SIGNOR; PMID 7595479, 21864610]; PRKCB [SIGNOR; PMID 21864610]
- Phosphorylation at Thr276 by PRKCA [KEA, SIGNOR; PMID 7595479, 21864610]; PRKCB [SIGNOR; PMID 21864610]
- Phosphorylation at Ser312 by PRKCA [HPRD]
- Phosphorylation at Thr349 by PRKCA [HPRD]
- Phosphorylation at Thr590 by PRKCA [KEA, SIGNOR; PMID 7595479, 21864610]; PRKCB [SIGNOR; PMID 21864610]
- Phosphorylation at Ser625 by PRKCA [KEA, SIGNOR; PMID 7595479, 21864610]; PRKCB [SIGNOR; PMID 21864610]
- Phosphorylation at Thr663 by PRKCA [HPRD]
- Phosphorylation at Ser698 by PRKCA [HPRD, PhosphoSite, SIGNOR; PMID 21864610, 7595479]; PRKCB [SIGNOR; PMID 21864610]

Intercellular roles and location: cell surface, cell surface ligand, extracellular, intracellular, plasma membrane, receptor, transmembrane, transporter

Target: SLC6A9
Identifier: P48067
Protein name: Sodium- and chloride-dependent glycine transporter 1